Regulator: CNOT3 (CCR4-NOT transcription complex subunit 3)
Species: Homo sapiens
Database: CollecTRI2
Regulator class: candidate transcription cofactor
Content: signed links from curated resources and from text mining of abstracts (ExTRI2); counts in brackets are statements of an increase or a decrease

Repressed targets (12):
- RIPK3 (receptor interacting serine/threonine kinase 3): ExTRI2 (0 up, 3 down); PMID 31177396, 26437789
- ATG7 (autophagy related 7): ExTRI2; PMID 29438013
- DAND5 (DAN domain BMP antagonist family member 5): ExTRI2; PMID 34210974
- PDK4 (pyruvate dehydrogenase kinase 4): ExTRI2; PMID 21897366
- MXD1 (MAX dimerization protein 1): ExTRI2 (0 up, 3 down); PMID 22342980
- PRPF31 (pre-mRNA processing factor 31): ExTRI2, NTNU Curated (0 up, 2 down); PMID 23144630, 24116917
- IGFBP1 (insulin like growth factor binding protein 1): ExTRI2; PMID 21897366
- TP53 (tumor protein p53): ExTRI2; PMID 26238124
- RIPK1 (receptor interacting serine/threonine kinase 1): ExTRI2; PMID 26437789
- CDKN1A (cyclin dependent kinase inhibitor 1A): ExTRI2 (0 up, 3 down); PMID 30531840
- TNFRSF11A (TNF receptor superfamily member 11a): ExTRI2, SIGNOR (1 up, 6 down); PMID 24550297
- KLF2 (KLF transcription factor 2): ExTRI2 (0 up, 2 down); PMID 30531840

Targets with no sign in the literature, given a negative sign by the database's default rules (1):
- EBF1 (EBF transcription factor 1): ExTRI2; PMID 27807034
